Automatic matches of the figure's words to Homo sapiens gene names (unchecked): EGFR, FGFR3, NTRK1, BRAF, ALK, RET, ROS1, AXL, PTEN, STAT3, MTOR

Caption: Schematic representation of the known mechanisms of resistance to osimertinib Resistance mechanisms to osimertinib can consist of EGFR modifications (mutation/amplification), bypass pathway activation, downstream pathway activation, epithelial-to-mesenchymal transition (EMT), histologic transformation, oncogenic gene fusions and cell-cycle gene aberrations. Abbreviations: act, activation; amp, amplification; del, deletion; mut, mutation
Paper: Resistance mechanisms to osimertinib in EGFR-mutated non-small cell lung cancer. Alessandro Leonetti, et al. Br J Cancer. 2019 Oct 29;121(9):725-737. PMC6889286, F2
Pathway figure: Resistance mechanisms to osimertinib in EGFR-mutated non-small cell lung cancer
